Automatic matches of the figure's words to Homo sapiens gene names (unchecked): PCNA, CDC45, MCM3, MCM5, MCM4, MCM7, MCM6, MCM2, FANCB, FANCA, FAAP100, ATR, USP1, FANCD2, FANCM, FANCI, FAAP20, MUS81, RAD51

Caption: A model for the DNA interstrand crosslink (ICL) repair: Crosstalk between the Fanconi Anemia (FA) pathway, translesion synthesis (TLS) and homologous recombination (HR). a Certain endogenous, environmental sources and chemotherapeutic agents inflict damage to the DNA forming adducts between each DNA strands creating inter-strand crosslinks. b Two replication forks converge at the DNA ICL covalently linking the Watson and Crick strands of the DNA. The replication machinery encounters the DNA lesion at the fork leading to fork stalling. c The FA core complex detects the stalled replication fork, assembles on the DNA lesion and initiates checkpoint response by activating ATR, which in turn phosphorylates multiple FA proteins. This triggers the ubiquitin ligase activity of FANCL resulting in monoubiquitination of FANCD2 and FANCI. d The FANCD2-FANCI heterodimeric complex is recruited to the ICL site. This further recruits downstream nucleases, in particular structure specific endonucleases like SLX4 (FANCP), ERCC1-XPF, FAN1 and MUS81-EME1 to coordinate nucleolytic incisions flanking the ICL. The incisions unhook the ICL leaving crosslinked nucleotides tethered to the complementary strand. FAAP20 interacts with the FA core complex and binds to monoubiquitinated REV1. This catalyze TLS-dependent lesion bypass across the adduct, mediated by specialized TLS polymerases such as REV1 and Polζ. This restores the integrity of the template strand required for the progression of the nascent leading strand. e DSB generated after nucleolytic incisions serves as a suitable substrate for repair by the HR pathway. Downstream FA proteins promote RAD51-dependent strand invasion forming the synaptic filament. Branch migration and intermediates containing Holliday junctions are formed. f The resulting double Holliday junction is resolved by HR specific nucleases, HR repair is completed and the integrity of the DNA is restored
Paper: DNA damage response and cancer therapeutics through the lens of the Fanconi Anemia DNA repair pathway. Sonali Bhattacharjee, et al. Cell Commun Signal. 2017;15:41. PMC5635482, Fig. 1
Pathway figure: DNA interstrand crosslink (ICL) repair: Crosstalk between the Fanconi Anemia (FA) pathway, translesion synthesis (TLS) and homologous recombination (HR)
